(Gal)3 (Glc)2 (GlcNAc)1 (Neu5Ac)1
KEGG glycan G05386

## Properties
  Mass: 1323.2
  Composition: (Gal)3 (Glc)2 (GlcNAc)1 (Neu5Ac)1

## Cross-references
  CCSD
  GlyTouCan: G16295LY
  JCGGDB: JCGG-STR011625
